Molecular mechanism of attenuation of the PI3K/Akt signaling pathway by gingipains
Attenuation of the Phosphatidylinositol 3-Kinase/Akt Signaling Pathway by Porphyromonas gingivalis Gingipains RgpA, RgpB, and Kgp. Masaaki Nakayama, et al. J Biol Chem. 2015 Feb 20;290(8):5190-5202. PMC4335252, F10

The molecular mechanism of attenuation of the PI3K/Akt signaling pathway by gingipains. Gingipains (RgpA, RgpB, and Kgp) cleave the membrane proteins associated with PI3K p85α, which is the regulatory subunit of PI3K, resulting in inactivation of PI3K and inhibition of PDK1 translocation to the plasma membrane. Hence, Thr-308 of Akt is not phosphorylated by PDK1, which is required for Akt activation. Consequently the phosphorylation levels and activation status of the Akt downstream proteins including GSK3α/β, mTOR, and Bad are impacted. PIP3, PI(3,4,5)P3.

Automatic matches of the figure's words to Homo sapiens gene names (unchecked): PDK1, BAD, MTOR
